Pathway figure: Autophagy and VEGF signaling
Paper: Calcium Dobesilate Restores Autophagy by Inhibiting the VEGF/PI3K/AKT/mTOR Signaling Pathway. Yue Wang, et al. Front Pharmacol. 2019;10:886. PMC6696883, F5

Caption: Hypothetical pathway between autophagy and VEGF. A presentation of the interplay between the implicated signaling factors under hyperglycemia and CaD therapy conditions. VEGF, vascular endothelial growth factor; VEGFR2, vascular endothelial growth factor receptor 2; Tyr-P, phosphorylated tyrosinase; CaD, calcium dobesilate.
